EC 1.14.12.7: phthalate 4,5-dioxygenase (BRENDA)
Synonyms: 3,4-phthalate dioxygenase, oxygenase, phthalate 4,5-di-, PA 4,5-dioxygenase, PDO, phthalate 3,4-dioxygenase, phthalate dioxygenase
KEGG pathways: Microbial metabolism in diverse environments; Polycyclic aromatic hydrocarbon degradation

Protein:
- Burkholderia cepacia, Burkholderia cepacia DB01, Achromobacter denitrificans, Achromobacter denitrificans SP1 [Batie 1987, Cline 1985, Gurbiel 1989, Pavel 1994, Gassner 1993, Tsang 1989, Tarasev 2004, Tarasev 2005, Tarasev 2006, Pinto 2006, Jaganaman 2007, Tarasev 2007, Tarasev 2009, Benjamin 2016]
- DB01; Burkholderia cepacia DB01 [Batie 1990]
- DB01; two separate proteins are required for phthalate dioxygenase activity: phthalate dioxygenase and phthalate dioxygenase reductase; Burkholderia cepacia [Batie 1990]
- firefly; Photinus pyralis [Dickinson 1993]
- phtAa (B8YFX2) (isolated from sewage sludge); Rhodococcus sp., Rhodococcus sp. JDC-11 [Jin 2010]

Reaction and mechanism:
- phthalate + NADH + H+ + O2 = cis-4,5-dihydroxycyclohexa-1(6),2-diene-1,2-dicarboxylate + NAD+ (mechanism, product formation is tightly coupled to electron delivery, comparison of mechanisms of different dioxygenases); Burkholderia cepacia [Tarasev 2005]
- phthalate + NADH + H+ + O2 = cis-4,5-dihydroxycyclohexa-1(6),2-diene-1,2-dicarboxylate + NAD+ (mechanism, synergistic effect of substrate and phthalate dioxygenase reductase rendering the enzyme fully catalytically active); Burkholderia cepacia [Tarasev 2004]
- phthalate + NADH + H+ + O2 = cis-4,5-dihydroxycyclohexa-1(6),2-diene-1,2-dicarboxylate + NAD+ (reduced phthalate dioxygenase reductase first interacts with phthylate dioxygenase and reduces the Rieske [2Fe-2S]center. Phthalate and O2 then bind reversibly and reduced phthalate dioxygenase transfers one more electron to the enzyme); Burkholderia cepacia [Batie 1990]

Natural substrates and products:
- the enzyme/organism degradades di-n-butyl phthalate and other phthalates, overview; Rhodococcus sp., Rhodococcus sp. JDC-11 [Jin 2010]
- luciferin + O2 + ATP => oxyluciferin + AMP + diphosphate + CO2 + light; Photinus pyralis [Dickinson 1993]
- phthalate + NADH + H+ + O2 -> cis-4,5-dihydroxycyclohexa-1(6),2-diene-1,2-dicarboxylate + NAD+; Achromobacter denitrificans, Achromobacter denitrificans SP1 [Benjamin 2016]

Substrates and products:
- no activity with diallyphthalate; Achromobacter denitrificans, Achromobacter denitrificans SP1 [Benjamin 2016]
- 2,3-dicarboxypyridine + NADH + O2 -> 5,6-dihydroxy-5,6-dihydropyridine-2,3-dicarboxylate + NAD+ + H2O (69% of the activity with o-phthalate); Burkholderia cepacia [Batie 1987]
- 4-chloro-o-phthalate + NADH + O2 -> 4-chloro-cis-4,5-dihydroxycyclohexa-1(6),2-diene-1,2-dicarboxylate + NAD+ + H2O (79% of the activity with o-phthalate); Burkholderia cepacia [Batie 1987]
- benzylbutylphthalate + NADH + H+ + O2 -> ?; Achromobacter denitrificans, Achromobacter denitrificans SP1 [Benjamin 2016]
- bis(2-ethylhexyl)isophthalate + NADH + H+ + O2 -> ?; Achromobacter denitrificans, Achromobacter denitrificans SP1 [Benjamin 2016]
- di(2-ethylhexyl)phthalate + NADH + H+ + O2 -> ?; Achromobacter denitrificans, Achromobacter denitrificans SP1 [Benjamin 2016]
- di-n-octylphthalate + NADH + H+ + O2 -> ?; Achromobacter denitrificans [Benjamin 2016]
- diamylphthalate + NADH + H+ + O2 -> ?; Achromobacter denitrificans [Benjamin 2016]
- dibutylphthalate + NADH + H+ + O2 -> ?; Achromobacter denitrificans [Benjamin 2016]
- dicyclohexylphthalate + NADH + H+ + O2 -> ?; Achromobacter denitrificans [Benjamin 2016]
- diethylphthalate + NADH + H+ + O2 -> ?; Achromobacter denitrificans [Benjamin 2016]
- diethylterephthalate + NADH + H+ + O2 -> ?; Achromobacter denitrificans [Benjamin 2016]
- dihexylphthalate + NADH + H+ + O2 -> ?; Achromobacter denitrificans [Benjamin 2016]
- diisobutyl phthalate + NADH + H+ + O2 -> ?; Achromobacter denitrificans [Benjamin 2016]
- diisodecylphthalate + NADH + H+ + O2 -> ?; Achromobacter denitrificans [Benjamin 2016]
- dimethylphthalate + NADH + H+ + O2 -> ?; Achromobacter denitrificans [Benjamin 2016]
- diphenylphthalate + NADH + H+ + O2 -> ?; Achromobacter denitrificans [Benjamin 2016]
- dipropylphthalate + NADH + H+ + O2 -> ?; Achromobacter denitrificans [Benjamin 2016]
- ditridecylphthalate + NADH + H+ + O2 -> ?; Achromobacter denitrificans [Benjamin 2016]
- phthalate + NADH + H+ + O2 -> cis-4,5-dihydro-4,5-dihydroxyphthalate + NAD+; Burkholderia cepacia, Burkholderia cepacia DB01 [Tarasev 2009]
- phthalate + NADH + H+ + O2 -> cis-4,5-dihydroxycyclohexa-1(6),2-diene-1,2-dicarboxylate + NAD+; Burkholderia cepacia, Burkholderia cepacia DB01 [Tarasev 2004, Tarasev 2005]
- phthalate + NADH + O2 -> cis-4,5-dihydroxycyclohexa-1(6),2-diene-1,2-dicarboxylate + NAD+ + H2O; Burkholderia cepacia, Burkholderia cepacia DB01 [Batie 1990, Cline 1985, Gurbiel 1989, Pavel 1994, Gassner 1993, Tsang 1989, Tarasev 2006, Pinto 2006, Jaganaman 2007]
- phthalate + NADH + O2 -> cis-4,5-dihydroxycyclohexa-1(6),2-diene-1,2-dicarboxylate + NAD+ + H2O (o-phthalate); Burkholderia cepacia [Batie 1987]

Cofactors:
- FMN (enzyme contains FMN); Burkholderia cepacia [Batie 1987]
- NADH; Burkholderia cepacia, Achromobacter denitrificans [Batie 1987, Cline 1985, Gurbiel 1989, Pavel 1994, Gassner 1993, Tsang 1989, Tarasev 2004, Tarasev 2005, Tarasev 2006, Pinto 2006, Jaganaman 2007, Benjamin 2016]
- NADH (specific for NADH); Burkholderia cepacia [Batie 1990]

Metals and ions:
- optimal activity at ionic strength of 80 mM; Burkholderia cepacia [Batie 1990]
- Fe (contains 2.85 Fe per monomer); Burkholderia cepacia [Tarasev 2006]
- Fe (one Rieske-type [2Fe-2S] and one Fe (II)-mononuclear center per monomer); Burkholderia cepacia [Jaganaman 2007]
- Fe2+ (Rieske 2Fe-2S center); Burkholderia cepacia [Tarasev 2009]
- Fe2+ (mononuclear ferrous center is strictly required for catalytic oxygen activation, change of ligation state is associated with substrate binding); Burkholderia cepacia [Gassner 1993]
- Fe2+ (mononuclear non-heme Fe2+ active site); Burkholderia cepacia [Pavel 1994]
- Fe2+ (one Fe2+ is bound at a mononuclear site); Burkholderia cepacia [Batie 1990]
- Fe2+ (the mononuclear center contains Fe(II), contains 2.85 Fe atoms per monomer); Burkholderia cepacia [Pinto 2006]
- Fe3+ (stimulates); Burkholderia cepacia [Batie 1987]
- Iron (active form of enzyme contains one mononuclear iron and one [2Fe-2S] center per monomer); Burkholderia cepacia [Batie 1987]
- Iron (detailed structural model for the Rieske [2Fe-2S] center); Burkholderia cepacia [Tsang 1989]
- Iron (enzyme contains a [2Fe-2S] Rieske cluster); Burkholderia cepacia [Pavel 1994, Gassner 1993]
- Iron (one Rieske-type 2Fe-2S center and one mononuclear FeII center per monomer); Burkholderia cepacia [Tarasev 2004, Tarasev 2005]
- Iron (the Rieske-type [2Fe-2S]cluster is bound to at least one strongly coordinated nitrogen); Burkholderia cepacia [Cline 1985]
- Iron (two histidines are coordinated to the [2Fe-2S] Rieske-type clusters); Burkholderia cepacia [Gurbiel 1989]
- Iron (two iron atoms are bound in a Rieske-type [2Fe-2S] center); Burkholderia cepacia [Batie 1990]

Inhibitors (-):
- 1,10-phenanthroline; Burkholderia cepacia [Batie 1987]
- azide (weak, binds to the six-coordinate resting enzyme to form a new six-coordinate Fe2+ species); Burkholderia cepacia [Pavel 1994]
- Cu2+; Burkholderia cepacia [Batie 1987]
- diethylether; Photinus pyralis [Dickinson 1993]
- EDTA; Burkholderia cepacia [Batie 1987]
- Halothane; Photinus pyralis [Dickinson 1993]
- Methoxyflurane; Photinus pyralis [Dickinson 1993]
- n-butanol; Photinus pyralis [Dickinson 1993]
- n-Heptanol; Photinus pyralis [Dickinson 1993]
- n-Hexanol; Photinus pyralis [Dickinson 1993]
- Zn2+; Burkholderia cepacia [Batie 1987]

KM:
- 0.0002 mM for Phthalate (wild type enzyme with its mononuclear center containing Fe(II)); Burkholderia cepacia [Pinto 2006]
- 0.0009 mM for Phthalate (mutant enzyme D178A with its mononuclear center lacking Fe(II)); Burkholderia cepacia [Pinto 2006]
- 0.0011 mM for Phthalate (mutant enzyme D178N with its mononuclear center lacking Fe(II)); Burkholderia cepacia [Pinto 2006]
- 0.0016 mM for Phthalate (wild type enzyme with its mononuclear center lacking Fe(II)); Burkholderia cepacia [Pinto 2006]
- 0.0058 mM for Phthalate (mutant enzyme D178N with its mononuclear center containing Fe(II)); Burkholderia cepacia [Pinto 2006]
- 0.0093 mM for Phthalate (mutant enzyme D178A with its mononuclear center containing Fe(II)); Burkholderia cepacia [Pinto 2006]
- 0.125 mM for O2; Burkholderia cepacia [Batie 1990]
- 0.3 mM for Phthalate (25°C); Burkholderia cepacia [Batie 1990]
- 0.5 mM for Phthalate (4°C); Burkholderia cepacia [Batie 1990]

Specific activity:
- 1.31 µmol/min/mg; Burkholderia cepacia [Batie 1990]

Function:
- metabolism (proposed metabolic pathway for di-n-butyl phthalate degradation by Rhodococcus sp. JDC-11 via monobutyl phthalate, phthalic acid, and protocatechuic acid, overview); Rhodococcus sp. [Jin 2010]

Source tissue:
- strain JDC-11 is capable of utilizing di-n-butyl phthalate and other phthalates as the sole source of carbon and energy, overview; Rhodococcus sp. [Jin 2010]

Variants:
- D178A (mutation affects protonation of the Rieske center histidine and conformation of subunits within the PDO multimer to create a more open structure with more solvent-accessible Rieske centers); Burkholderia cepacia [Tarasev 2006]
- D178A (the rates of oxidation of the reduced Rieske centers are decreased by more than 10000fold, 16% of wild type activity); Burkholderia cepacia [Pinto 2006]
- D178N (mutation affects protonation of the Rieske center histidine and conformation of subunits within the PDO multimer to create a more open structure with more solvent-accessible Rieske centers); Burkholderia cepacia [Tarasev 2006]
- D178N (the rates of oxidation of the reduced Rieske centers are decreased by more than 10000fold, 7% of wild type activity); Burkholderia cepacia [Pinto 2006]
- H120A (putative participation in phthalate dioxygenase reductase binding); Burkholderia cepacia [Tarasev 2009]
- K117A (putative participation in phthalate dioxygenase reductase binding); Burkholderia cepacia [Tarasev 2009]
- K117A/K119A/H120A/K121A/Y123A (putative participation in phthalate dioxygenase reductase binding); Burkholderia cepacia [Tarasev 2009]
- K119A (putative participation in phthalate dioxygenase reductase binding); Burkholderia cepacia [Tarasev 2009]
- K121A (putative participation in phthalate dioxygenase reductase binding); Burkholderia cepacia [Tarasev 2009]
- W94A (adjacent to the Rieske center); Burkholderia cepacia [Tarasev 2009]
- W94F (adjacent to the Rieske center); Burkholderia cepacia [Tarasev 2009]
- W94Y (adjacent to the Rieske center); Burkholderia cepacia [Tarasev 2009]
- Y123A (putative participation in phthalate dioxygenase reductase binding); Burkholderia cepacia [Tarasev 2009]

Subunits:
- hexamer (6 * 48000, gas phase electrophoretic mobility molecular analysis and electrospray ionization mass spectrometry); Burkholderia cepacia [Tarasev 2006]
- hexamer (postulated model for the subunit arrangement in phthalate dioxygenase: two alpha3 planar rings one on top the other); Burkholderia cepacia [Tarasev 2007]
- homohexamer; Burkholderia cepacia [Tarasev 2009]
- tetramer (4 * 48000, SDS-PAGE); Burkholderia cepacia [Batie 1987, Batie 1990]

Molecular weight:
- 217000 Da (gel filtration); Burkholderia cepacia [Batie 1987]
- 250000 Da (gel filtration); Burkholderia cepacia [Tarasev 2007]
- 290000 Da (SDS-PAGE); Burkholderia cepacia [Tarasev 2006]
- 48000 Da (4 * 48000, SDS-PAGE); Burkholderia cepacia [Batie 1987, Batie 1990]
- 48000 Da (6 * 48000, gas phase electrophoretic mobility molecular analysis and electrospray ionization mass spectrometry); Burkholderia cepacia [Tarasev 2006]

pH optimum:
- 6.8-8.2; Burkholderia cepacia [Batie 1990]
- 8 (di-n-butyl phthalate degradation); Rhodococcus sp. [Jin 2010]

Temperature optimum:
- 30 °C (di-n-butyl phthalate degradation); Rhodococcus sp. [Jin 2010]

Temperature range:
- 6-25 °C; Photinus pyralis [Dickinson 1993]

pH stability:
- 6.8 (room temperature, 12 h, stable); Burkholderia cepacia [Batie 1990]
- 8 (room temperature, 12 h, stable); Burkholderia cepacia [Batie 1990]

Thermal stability:
- 21 °C (pH 6.8 or pH 8.0, 12 h stable); Burkholderia cepacia [Batie 1990]
- 25 °C (stable below); Photinus pyralis [Dickinson 1993]
- 42 °C (1 h, stable); Burkholderia cepacia [Batie 1990]
- 60 °C (5 min, stable); Burkholderia cepacia [Batie 1990]
- 60 °C (thermally stable at 60°C); Burkholderia cepacia [Tarasev 2006]

Storage:
- 4°C, pH 8.0, 100 mM HEPES buffer, 20% v/v glycerol, stable for 1 week; Burkholderia cepacia [Batie 1990]

Cloning:
- expressed in Escherichia coli 41 (DE3); Burkholderia cepacia [Tarasev 2009]
- expressed in Escherichia coli C41(DE3) cells; Burkholderia cepacia [Jaganaman 2007]
- expressed in Escherichia coli strain C41(DE3); Burkholderia cepacia [Pinto 2006]
- gene from strain JDC-11, DNA and amino acid sequence determination and analysis, phylogenetic tree; Rhodococcus sp. [Jin 2010]

Names used:
- 3,4-phthalate dioxygenase; Rhodococcus sp. [Jin 2010]
- PA 4,5-dioxygenase; Achromobacter denitrificans [Benjamin 2016]
- PDO; Burkholderia cepacia [Tarasev 2006, Pinto 2006, Jaganaman 2007]
- phthalate 3,4-dioxygenase; Rhodococcus sp. [Jin 2010]
- phthalate dioxygenase; Burkholderia cepacia [Tarasev 2006, Jaganaman 2007, Tarasev 2007, Tarasev 2009]

References:
[Batie 1987] Batie, C.J.; LaHaie, E.; Ballou, D.P. Purification and characterization of phthalate oxygenase and phthalate oxygenase reductase from Pseudomonas cepacia (1987), J. Biol. Chem., 262, 1510-1518.
[Dickinson 1993] Dickinson, R.; Franks, N.P.; Lieb, W.R. Thermodynamics of anesthetic /protein interactions (1993), Biophys. J., 64, 1264-1271.
[Batie 1990] Batie, C.J.; Ballou, D.P. Phthalate dioxygenase (1990), Methods Enzymol., 188, 61-70.
[Cline 1985] Cline, J.F.; Hoffman, B.M.; Mims, W.B.; LaHaie, E.; Ballou, D.P.; Fee, J.A. Evidence for N coordination to Fe in the [2Fe-2S] clusters of Thermus Rieske protein and phthalate dioxygenase from Pseudomonas (1985), J. Biol. Chem., 260, 3251-3254.
[Gurbiel 1989] Gurbiel, R.J.; Batie, C.J.; Sivaraja, M.; True, A.E.; Fee, J.A.; Hoffman, B.M.; Ballou, D.P. Electron-nuclear double resonance spectroscopy of 15N-enriched phthalate dioxygenase from Pseudomonas cepacia proves that two histidines are coordinated to the [2Fe-2S] Rieske-type clusters (1989), Biochemistry, 28, 4861-4871.
[Pavel 1994] Pavel, E.G.; Martins, L.J.; Ellis, W.R., Jr.; Solomon, E.I. Magnetic circular dichroism studies of exogenous ligand and substrate binding to the non-heme ferrous active site in phthalate dioxygenase (1994), Chem. Biol., 1, 173-183.
[Gassner 1993] Gassner, G.T.; Ballou, D.P.; Landrum, G.A.; Whittaker, J.W. Magnetic circular dichroism studies on the mononuclear ferrous active site of phthalate dioxygenase from Pseudomonas cepacia show a change of ligation state on substrate binding (1993), Biochemistry, 32, 4820-4825.
[Tsang 1989] Tsang, H.T.; Batie, C.J.; Ballou, D.P.; Penner-Hahn, J.E. X-ray absoprtion spectroscopie of the [2Fe-2S] Rieske cluster in Pseudomonas cepacia phthalate dioxygenase. Determination of core dimensions and iron ligation (1989), Biochemistry, 28, 7233-7240.
[Tarasev 2004] Tarasev, M.; Rhames, F.; Ballou, D.P. Rates of the phthalate dioxygenase reaction with oxygen are dramatically increased by interactions with phthalate and phthalate oxygenase reductase (2004), Biochemistry, 43, 12799-12808.
[Tarasev 2005] Tarasev, M.; Ballou, D.P. Chemistry of the catalytic conversion of phthalate into its cis-dihydrodiol during the reaction of oxygen with the reduced form of phthalate dioxygenase (2005), Biochemistry, 44, 6197-6207.
[Tarasev 2006] Tarasev, M.; Pinto, A.; Kim, D.; Elliott, S.J.; Ballou, D.P. The bridging aspartate 178 in phthalate dioxygenase facilitates interactions between the Rieske center and the iron(II)--mononuclear center (2006), Biochemistry, 45, 10208-10216.
[Pinto 2006] Pinto, A.; Tarasev, M.; Ballou, D.P. Substitutions of the bridging aspartate 178 result in profound changes in the reactivity of the Rieske center of phthalate dioxygenase (2006), Biochemistry, 45, 9032-9041.
[Jaganaman 2007] Jaganaman, S.; Pinto, A.; Tarasev, M.; Ballou, D.P. High levels of expression of the iron-sulfur proteins phthalate dioxygenase and phthalate dioxygenase reductase in Escherichia coli (2007), Protein Expr. Purif., 52, 273-279.
[Tarasev 2007] Tarasev, M.; Kaddis, C.S.; Yin, S.; Loo, J.A.; Burgner, J.; Ballou, D.P. Similar enzymes, different structures: phthalate dioxygenase is an alpha3alpha3 stacked hexamer, not an alpha3beta3 trimer like "normal" Rieske oxygenases (2007), Arch. Biochem. Biophys., 466, 31-39.
[Tarasev 2009] Tarasev, M.; Pullela, S.; Ballou, D.P. Distal end of 105-125 loop - a putative reductase binding domain of phthalate dioxygenase (2009), Arch. Biochem. Biophys., 487, 10-18.
[Jin 2010] Jin, D.C.; Liang, R.X.; Dai, Q.Y.; Zhang, R.Y.; Wu, X.L.; Chao, W.L. Biodegradation of di-n-butyl phthalate by Rhodococcus sp. JDC-11 and molecular detection of 3, 4-phthalate dioxygenase gene (2010), J. Microbiol. Biotechnol., 20, 1440-1445.
[Benjamin 2016] Benjamin, S.; Kamimura, N.; Takahashi, K.; Masai, E. Achromobacter denitrificans SP1 efficiently utilizes 16 phthalate diesters and their downstream products through protocatechuate 3,4-cleavage pathway (2016), Ecotoxicol. Environ. Saf., 134P1, 172-178 .